Pathway: gluconeogenesis
Organism: Aspergillus niger

Class: Carbohydrate biosynthesis

Member: Pyruvate carboxylase, gene pyc, UniProt Q9HES8, EC 6.4.1.1
  hydrogencarbonate + pyruvate + ATP = oxaloacetate + ADP + phosphate + H(+) [RHEA:20844]
  Cofactors: biotin, Zn(2+)
  Location: Cytoplasm
  Function: Pyruvate carboxylase catalyzes a 2-step reaction, involving the ATP-dependent carboxylation of the covalently attached biotin in the first step and the transfer of the carboxyl group to pyruvate in the second.
